SRCAP (Snf2-related CREBBP activator protein)
Signalling relations curated in SPIKE. Organism: Homo sapiens.

Upstream: ATM regulates (effect not stated) SRCAP by phosphorylation [Matsuoka 2007, PMID 17525332]
Interacts with: ATG9A (Y2H) [PMID 16169070]; CARM1 (IP) [PMID 14500758]